RHEA:75871: [methyl-Co(III) methoxylated-aromatic-compound-specific corrinoid protein]--tetrahydrofolate methyltransferase

Enzyme classification: EC 2.1.1.385, [methyl-Co(III) methoxylated-aromatic-compound-specific corrinoid protein]--tetrahydrofolate methyltransferase
Equation: methyl-Co(III)-[methoxylated-aromatic-compound-specific corrinoid protein] + (6S)-5,6,7,8-tetrahydrofolate = Co(I)-[methoxylated-aromatic-compound-specific corrinoid protein] + (6S)-5-methyl-5,6,7,8-tetrahydrofolate + H(+)
Participants:
- methyl-Co(III)-[methoxylated-aromatic-compound-specific corrinoid protein]: GENERIC:18102; reactive part methyl-Co(III) (CHEBI:85035)
- (6S)-5,6,7,8-tetrahydrofolate [(6S)-5,6,7,8-tetrahydrofolate(2−)]: CHEBI:57453; formula C19H21N7O6, charge -2; SMILES Nc1nc2c(c(=O)[nH]1)N[C@@H](CNc1ccc(C(=O)N[C@@H](CCC(=O)[O-])C(=O)[O-])cc1)CN2
- Co(I)-[methoxylated-aromatic-compound-specific corrinoid protein]: GENERIC:18101; reactive part Co(+) (CHEBI:85033)
- (6S)-5-methyl-5,6,7,8-tetrahydrofolate [(6S)-5-methyltetrahydrofolate(2−)]: CHEBI:18608; formula C20H23N7O6, charge -2; SMILES CN1c2c(nc(N)[nH]c2=O)NC[C@@H]1CNc1ccc(C(=O)N[C@@H](CCC(=O)[O-])C(=O)[O-])cc1
- H(+) [hydron]: CHEBI:15378; formula H, charge 1; SMILES [H+]
Reaction SMILES (left to right): C[Co+2].NC1=NC2=C(N[C@@H](CNC3=CC=C(C(=O)N[C@@H](CCC(=O)[O-])C(=O)[O-])C=C3)CN2)C(=O)N1>>[Co+].CN1C2=C(N=C(N)NC2=O)NC[C@@H]1CNC1=CC=C(C(=O)N[C@@H](CCC(=O)[O-])C(=O)[O-])C=C1.[H+]
Status: approved, chemically balanced.
Cross-references: KEGG R02289; MetaCyc RXN-22570

Literature: PMID:18631365, PMID:11344134, PMID:9654069
